raloxifene
Type: synthetic organic, approved drug

Targets:
aldehyde oxidase 1 [AOX1] (inhibitor, inhibition; pIC50 7.3; human)
Estrogen receptor-α [ESR1] (agonist; pKi 9.5; human; PMID 11150164)
Estrogen receptor-α [ESR1] (antagonist; pKi 9.5; human; PMID 9048584)
Estrogen receptor-β [ESR2] (antagonist; pKi 8.0; human; PMID 11459665)
GPER [GPER1] (agonist, full agonist; pKi 7.0; human; PMID 24379833)